Caption: Roles of coronatine and type III effectors in modulating defense-related hormone signaling. (1) Roles of coronatine. Coronatine (COR) is composed of two moieties: coronafacic acid (CFA) and coronamic acid (CMA) (Bender et al. ). Once COR moves into the plant cell (presumably through diffusion), it activates JA-signaling through mimicking JA-amino acid conjugates such as (+)-7-JA-isoleucine (JA-Ile) shown in the model. COR is able to interact with SCFCOI1 receptor complex with modestly higher affinity than JA-Ile (Sheard et al. ; Katsir et al. ; Fonseca et al. ). Like JA-Ile, COR serves as ‘molecular glue’ between the receptor complex SCFCOI1 and the negative regulator JAZ protein (Sheard et al. ), and triggers the degradation of JAZ through 26S proteosomal-mediated pathway (Chini et al. ; Thines et al. ). Upon JAZ degradation, positive regulator TFs (e.g. MYC2, bHLH, and MYBs) are released from suppression, and activate JA-responsive genes (Wasternack and Hause ). MYC2 also regulates several NAC TFs that suppress SA accumulation through regulating SA-biosynthesis gene ICS1 and SA modifying gene BSMT1. These NAC TFs were also found to be required for stomatal reopening induced by COR (Zheng et al. ). In return, SA-activated, cytosolic NPR1 monomers suppress the JA-signaling pathway. COR’s ability to contribute to chlorotic disease symptoms is also mediated through COI1 (Mecey et al. ). COR is able to suppress callose deposition through inhibiting an ET-dependent indole glucosinolate pathway where the role of COI1 is unknown (Geng et al. ; Millet et al. ). Perhaps the CMA moiety of COR mimics the ET precursor ACC, and interferes with ET production. Additionaly, COR perturbs auxin and ABA signaling which could potentially offset the restriction of bacterial growth caused by flg22-induced suppression of auxin signaling (Navarro et al. ) or ABA-induced stomatal closure (Melotto et al. ), respectively. Whether COI1 is engaged in auxin and/or ABA perturbation is unknown. 2) Roles of type III effectors. AvrB or COR, cooperatively with other T3Es and dependent on COI1, induce expression of an ET responsive factor—RAP2.6 (He et al. ). HopZ1a acetylates JAZ proteins, causing them to become destabilized dependent on COI1, and restores virulence to a cor- mutant of Pto DC3000 (Jiang et al. ). HopX1 directly destabilizes JAZ proteins without a requirement for COI1, likely via its cysteine protease activity, and restores virulence to a cor- mutant of Pto DC3000. HopX1 shares additional activities with COR, including reopening of stomata, causing plant cells to lose chlorophyll, and induction of chlorosis in susceptible plants (Gimenez-Ibanez et al. ). HopM1 affects SA-dependent secretory pathway through interacting with and degrading an ARF-GEF family protein involved in vesicle trafficking called AtMIN7 (Nomura et al. ). HopM1 is also functionally redundant with COR in suppressing an SA-independent defense sector of which the mechanism is unknown (Geng et al. ). Solid lines indicate established interactions. Question marks indicate unknown mechanisms. Hormone/coronatine/effector-specifc functions are color coded: bold orange lines coronatine-related functions, yellow lines JA-related functions, green lines SA-related functions, blue lines ET-related functions, black lines T3Es-related functions. Hormones are color coded, and indicated by solid circles. Type III effectors are color coded, and indicated by solid stars. Structural similarities between compounds are indicated by same color shading of the respective chemical structures
Paper: The phytotoxin coronatine is a multifunctional component of the virulence armament of Pseudomonas syringae. Xueqing Geng, et al. Planta. 2014;240(6):1149-1165. PMC4228168, F1
Pathway figure: Roles of coronatine and type III effectors in modulating defense-related hormone signaling
